PDSS2: pathway-derived functional interactions
Reactome functional interaction network. Organism: Homo sapiens.

PDSS2 is functionally linked, without direction, to [same complex] PDSS1.